CTNNB1 gain-of-function mutation
KEGG variant 1499v2, Homo sapiens
Type: Gain of function
Gene: CTNNB1  catenin beta-1 isoform 1

[Variations]
- mutations; OmimVar: 116806

[Networks]
- Cadherin signaling (nt06549)

[Diseases]
- Ovarian cancer (H00027)
- Hepatocellular carcinoma (H00048)
- Pilomatricoma (H00947)
- Medulloblastoma (H01667)

[References]
- Sagae S et al. Mutational analysis of beta-catenin gene in Japanese ovarian carcinomas: frequent mutations in endometrioid carcinomas. Jpn J Cancer Res 90:510-5 (1999) doi:10.1111/j.1349-7006.1999.tb00777.x
- Legoix P et al. Beta-catenin mutations in hepatocellular carcinoma correlate with a low rate of loss of heterozygosity. Oncogene 18:4044-6 (1999) doi:10.1038/sj.onc.1202800
- Moreno-Bueno G et al. beta-catenin expression in pilomatrixomas. Relationship with beta-catenin gene mutations and comparison with beta-catenin expression in normal hair follicles. Br J Dermatol 145:576-81 (2001) doi:10.1046/j.1365-2133.2001.04455.x
- Gibson P et al. Subtypes of medulloblastoma have distinct developmental origins. Nature 468:1095-9 (2010) doi:10.1038/nature09587
